Caption: All metabolic pathways are compartmentalized but share metabolites to neighboring pathways. The pathways that contribute to epigenetic activities are depicted with an arrows, where the thick-stroke lines contribute the most (Pathway of Human Metabolism, v10.23)
Paper: The emerging intertwined activities of metabolism and epigenetics unveils culprits and prospects in cancer. Ayushi Verma, et al. Exp Mol Med. 2025 Sep;57(9). PMC12508213, F1
Pathway figure: Human metabolism pathways influencing epigenetic activities
